IEM 1460
organism not stated, Comparative Toxicogenomics Database, MeSH C110702

Interactions in context:
- IEM 1460 results in decreased activity of [CHRNA3 protein binds to CHRNB4 protein] (PMID 19145339)
- IEM 1460 binds to and results in decreased activity of GRIA1 protein (PMID 19145339)
